Organism: Homo sapiens
Category: Metabolite Pathway / Metabolic

## Description
Phosphatidylethanolamines (PE) are a class of phospholipids that incorporate a phosphoric acid headgroup into a diacylglycerol backbone. They are the second most abundant phospholipid in eukaryotic cell membranes, and contrary to phosphatidylcholine, it is concentrated with phosphatidylserine in the cell membrane's inner leaflet. In Homo sapiens, there exist two phosphatidylethanolamine biosynthesis pathways. In the visualization, all enzymes that are dark green in colour are membrane-localized. The first pathway synthesizes phosphatidylethanolamine from ethanolamine via the Kennedy pathway. First, the cytosol-localized enzyme choline/ethanolamine kinase catalyzes the conversion of choline into phosphocholine. Second, choline-phosphate cytidylyltransferase, localized to the endoplasmic reticulum membrane, catalyzes the conversion of phosphocholine to CDP-choline. Last, choline/ethanolaminephosphotransferase catalyzes phosphatidylcholine biosynthesis from CDP-choline. It requires either magnesium or manganese ions as cofactors. Phosphatidylethanolamine is also synthesized from phosphatidylserine at the mitochondrial inner membrane by phosphatidylserine decarboxylase. Phosphatidylserine, itself, is synthesized using a base-exchange reaction with phosphatidylcholine. This reaction is catalyzed by phosphatidylserine synthase which is located in the endoplasmic reticulum membrane.

## Reactions
1. Ethanolamine + Adenosine triphosphate => Adenosine diphosphate + Hydrogen Ion + O-Phosphoethanolamine; catalysed by Choline kinase alpha (CHKA); EC 2.7.1.82
2. Cytidine triphosphate + O-Phosphoethanolamine => CDP-Ethanolamine + Pyrophosphate; catalysed by Ethanolamine-phosphate cytidylyltransferase (PCYT2); EC 2.7.7.14
3. CDP-Ethanolamine + DG(9D5/11D3/0:0) => Cytidine monophosphate + PE(9D5/11D3); catalysed by Choline/ethanolaminephosphotransferase 1 (CEPT1)
4. L-Serine + PC(9D5/11D3) => Choline + PS(9D5/11D3); catalysed by Phosphatidylserine synthase 1 (PTDSS1); EC 2.7.8.-
5. PS(9D5/11D3) => PE(9D5/11D3) + Carbon dioxide; catalysed by Phosphatidylserine decarboxylase proenzyme (PISD)

## Linked pathways
Phosphatidylcholine Biosynthesis via PC(9D5/11D3)

## Proteins
Phosphatidylserine synthase 1 (PTDSS1, P48651); Phosphatidylserine decarboxylase proenzyme (PISD, Q9UG56); Ethanolamine-phosphate cytidylyltransferase (PCYT2, Q99447); Choline/ethanolaminephosphotransferase 1 (CEPT1, Q9Y6K0); Choline kinase alpha (CHKA, P35790)

## Metabolites
Adenosine diphosphate; Adenosine triphosphate; CDP-Ethanolamine; Carbon dioxide; Choline; Cytidine monophosphate; Cytidine triphosphate; DG(9D5/11D3/0:0); Ethanolamine; Hydrogen Ion; L-Serine; O-Phosphoethanolamine; PC(9D5/11D3); PE(9D5/11D3); PS(9D5/11D3); Pyrophosphate

## References
PMID 22791820, PMID 10893425, PMID 19915674, PMID 1618328, PMID 16554811, PMID 15489334, PMID 9083101, PMID 14702039

Pathway: Phosphatidylethanolamine Biosynthesis PE(9D5/11D3) (SMP0030358, PW031240)